MNXR184340: reaction in the MetaNetX namespace

Reaction: S-adenosyl-L-homocysteine (MNXM1102167) + 2 H(+) (MNXM1) + 4'-O-methylxanthohumol (MNXM37045) = S-adenosyl-L-methionine (MNXM1363767) + xanthohumol (MNXM741470)
Mass and charge balanced.
EC numbers: 2.1.1

The same reaction in each source database:
- MetaCyc RXN-18476: S-adenosyl-L-methionine + xanthohumol => S-adenosyl-L-homocysteine + 2',4-dihydroxy-4',6'-dimethoxy-3'-prenylchalcone
- ModelSEED rxn41969: S-Adenosyl-L-methionine + Xanthohumol = S-Adenosyl-homocysteine + H+ + 4'-O-methylxanthohumol
